OR10Z1 (olfactory receptor, family 10, subfamily Z, member 1)
Signalling relations curated in SPIKE. Organism: Homo sapiens.

Member of: Olfactory receptors-F10 (family)